Organism: Corynebacterium glutamicum ATCC 13032
Source: CoryneRegNet 7

Activated targets (7):
- ftn (cg2782): site ttatgctgcgctaacctat, experimental, PMID 16469103
Operon starting at cg0445
  - sdhB (cg0447): experimental, PMID 16469103
  - cg0448: experimental, PMID 16469103
  - sdhCD (cg0445): site taaagtaaggctatcctaa, experimental, PMID 16469103
  - sdhA (cg0446): experimental, PMID 16469103
  - cg4001: experimental, PMID 16469103
- dps (cg3327): site tcaggataggacaacctaa, experimental, PMID 16469103

Repressed targets (57):
Operon starting at cg0591
  - cg0589: experimental, PMID 16469103
  - cg0591: site ttagtaaaggctcacctaa, experimental, PMID 16469103
  - cg0590: experimental, PMID 16469103
- cg0748: site ataggataggttaacctga, experimental, PMID 16469103
Operon starting at cg0771
  - cg0767: experimental, PMID 16469103
  - cg0768: experimental, PMID 16469103
  - irp1 (cg0771): site gtcgggcagcctaacctaa, experimental, PMID 16469103
  - cg0769: experimental, PMID 16469103
  - cg0770: experimental, PMID 16469103
Operon starting at cg0926
  - cg0928: experimental, PMID 16469103
  - cg0926: site ttaggttaggctctaatat, experimental, PMID 16469103
  - cg0927: experimental, PMID 16469103
- cg1120: site tgaggttagcgtaacctac, experimental, PMID 16179344, 16469103
- cg1405: site ttttgttaggcttgcctag, experimental, PMID 16469103
Operon starting at cg1996
  - cglIIR (cg1998): experimental, PMID 16469103
  - cglIM (cg1996): site ttaggattctctcaactaa, experimental, PMID 16469103
  - cglIR (cg1997): experimental, PMID 16469103
Operon starting at cg3082
  - cg3083: experimental, PMID 16469103
  - cg3084: experimental, PMID 16469103
  - cg3085: experimental, PMID 16469103
  - cg3082: site ttctgtgaggttaactttt, experimental, PMID 16469103
Operon starting at cg3118
  - cysD (cg3115): experimental, PMID 16469103
  - cg3113: experimental, PMID 16469103
  - cysN (cg3114): experimental, PMID 16469103
  - cysH (cg3116): experimental, PMID 16469103
  - cysI (cg3118): site cacggtgaacctaacctaa, experimental, PMID 16469103
  - cg3112: experimental, PMID 16469103
  - cg3117: experimental, PMID 16469103
- cysJ (cg3119): site ttaggttaggttcaccgtg, experimental, PMID 16469103
- cg3156: site taaggcaagcctaaattag, experimental, PMID 16469103
Operon starting at cg0470
  - cg0470: site ttaggttaagctaatctag, experimental, PMID 16469103
  - cg0471: experimental, PMID 16469103
- cg0527: site ttaggcttgccatacctat, experimental, PMID 16469103
Operon starting at cg0922
  - cg0921: experimental, PMID 16469103
  - cg0922: site taaggtttgcctaatcttt, experimental, PMID 16469103
- cg0924: site ttaggtaacctaacctcac, experimental, PMID 16469103
- cg0955: site ttacgtgagcgtagccgaa, experimental, PMID 16469103
Operon starting at cg1930
  - cg1931: experimental, PMID 16469103
  - cg1930: site ttaggtaaagcttgcctat, experimental, PMID 16469103
- cg2234: site ttaggcaaggctacctttt, experimental, PMID 16469103
- cg2311: site tcaagtaaggtttacctta, experimental, PMID 16469103
- hmuO (cg2445): site gtaggtgtgggtaacctaa, experimental, PMID 16469103
- cg2796: site gaaggcaagccaaacttaa, experimental, PMID 16469103
- cg2797: experimental, PMID 16469103
Operon starting at cg0160
  - cg0159: experimental, PMID 16469103
  - cg0160: site aatggttaggctaacctta, experimental, PMID 16469103
- cg0405: site taaggataaccttgcctta, experimental, PMID 16469103
Operon starting at cg0466
  - cg0466: site ttaagttagcatagcctta, experimental, PMID 16469103
  - cg0468: experimental, PMID 16469103
  - cg0469: experimental, PMID 16469103
  - cg0467: experimental, PMID 16469103
- cg3404: site ttgcgttaggatagcctaa, experimental, PMID 16469103
- cg0465: site taaggctatgctaacttaa, experimental, PMID 16469103
- cg1418: site ttaggtaaggtttgcatac, experimental, PMID 16469103
- cg1642: site ttaggttaggcaagccata, experimental, PMID 16469103
- cgtR11 (cg3247): site atgagtaaggctagactaa, experimental, PMID 16469103
- cg3394: site ttaaggtaagttcagctaa, experimental, PMID 16469103

Regulon: dtxR regulon
Regulator gene: cg2103
